Organism: Rhizobium leguminosarum bv. viciae 3841
Source: RegPrecise 3
Regulator type: Transcription factor
Size: 1 genes in 1 operons
Method: comparative genomics reconstruction; positions are relative to the first gene's start codon

Regulated operons:
Operon COG697
  Site: ATCCGTATTGC-(8)-CCATTACAGTT-(6)-AATCGTATCAG at -113 (score 13.4)
  COG697 (RL3117): Permease of the drug/metabolite transporter (DMT) superfamily, COG697(RhaT)

Regulon: SMb20039 regulon
Regulator family: GntR/MocR
Regulator locus tag: RL3118
Regulog: SMb20039 - Rhizobiales
